Protein: PKM (pyruvate kinase M1/2)
Organism: Homo sapiens
Source: PhosphoSitePlus regulatory sites
Protein type: Carbohydrate Metabolism - glycolysis and gluconeogenesis; Carbohydrate Metabolism - pyruvate; EC 2.7.1.40; KINASE; Kinase, other; Mitochondrial; Nucleotide Metabolism - purine
UniProt: P14618

Modified sites with a known effect (29):
- S37 phosphorylation: MCRLDIDsPPITARN | function: enzymatic activity, inhibited; protein conformation | PMID 28607489
- T45 phosphorylation: PPITARNtGIICTIG | domain PK | function: molecular association, regulation; enzymatic activity, inhibited; intracellular localization; phosphorylation | process: cell cycle regulation; carcinogenesis, induced; cell growth, induced | protein binding: PKM iso2 (disrupted); MRLC2V (induced) | PMID 25412762; 36198360
- K62 acetylation: SRSVETLkEMIKSGM | domain PK | function: molecular association, regulation; intracellular localization | process: cell cycle regulation; cell growth, inhibited; transcription, inhibited | protein binding: CTNNB1 (disrupted) | note: K63 deacetylation induces nuclear translocation. | PMID 33279948
- T95 phosphorylation: IKNVRTAtESFASDP | domain PK | process: cell differentiation, induced | note: inducesM1 polarization of macrophages; Induces glycolysis | PMID 38316066
- S100 phosphorylation: TATESFAsDPILYRP | domain PK | function: intracellular localization | PMID 34244606
- Y105 phosphorylation: FASDPILyRPVAVAL | domain PK | function: molecular association, regulation; intracellular localization; enzymatic activity, inhibited; protein conformation; enzymatic activity, induced | process: cell cycle regulation; carcinogenesis, induced; cell motility, induced; cell growth, induced; apoptosis, inhibited; transcription, induced | protein binding: PKM iso2 (disrupted); PKM (disrupted); TRIM35 (disrupted) | PMID 23814019; 24100037; 25208557; 25263439; 25645022; 33623435; 33800513; 34966685; 35054968; 36400183; 36428781
- T129 phosphorylation: GLIKGSGtAEVELKK | domain PK | function: molecular association, regulation; phosphorylation | protein binding: PKM (disrupted) | note: blocks the conversion of tetramer to dimer; PKM dimerization inhibited;  inhibits STAT3 phosphorylation | PMID 32054489
- Y148 phosphorylation: KITLDNAyMEKCDEN | domain PK | function: enzymatic activity, inhibited | process: cell growth, induced | PMID 26759242
- K186 ubiquitylation: GLISLQVkQKGADFL | domain PK | function: enzymatic activity, inhibited | process: carcinogenesis, inhibited; cell growth, inhibited | PMID 26975375
- T195 phosphorylation: KGADFLVtEVENGGS | domain PK | process: cell differentiation, induced | note: inducesM1 polarization of macrophages; Induces glycolysis | PMID 38316066
- S202 phosphorylation: TEVENGGsLGSKKGV | domain PK | function: molecular association, regulation; intracellular localization | protein binding: STAT5A (induced) | note: nuclear localization | PMID 27340866
- K206 ubiquitylation: NGGSLGSkKGVNLPG | domain PK | function: enzymatic activity, inhibited | process: carcinogenesis, inhibited; cell growth, inhibited | PMID 26975375
- S222 phosphorylation: AVDLPAVsEKDIQDL | domain PK | function: molecular association, regulation | process: carcinogenesis, induced; DNA repair, induced | protein binding: SSRP1 (induced); SPT16 (induced) | note: binding to FACT complex regulates FACT binding to H2AX | PMID 35048565
- K270 sumoylation: KNIKIISkIENHEGV | domain PK | function: intracellular localization; enzymatic activity, inhibited | process: cell differentiation, inhibited | protein binding: PKM (induced); AML1 (induced) | note: Sumoylation dissembled the tetrameric PKM2 to dimers in vitro and in leukemia cells (size-exclusion chromatography). induces nuclear localization, block of myeloid differentiation | PMID 33473116
- S287 phosphorylation: FDEILEAsDGIMVAR | domain PK | function: molecular association, regulation; intracellular localization; protein conformation; enzymatic activity, induced | process: carcinogenesis, altered; apoptosis, inhibited | protein binding: KPNA1 (disrupted); ERK1 (disrupted); PKM (induced); ERK2 (disrupted) | note: Induces tetramerization | PMID 38321019
- K305 acetylation: GIEIPAEkVFLAQKM | domain PK | function: protein degradation; molecular association, regulation; intracellular localization; enzymatic activity, inhibited; protein conformation | process: carcinogenesis, induced; autophagy, induced; cell growth, induced | protein binding: HSC70 (induced); PKM (disrupted) | other binding: Other (disrupted) | PMID 21700219; 25645022; 27197174; 36899022
- K311 succinylation: EKVFLAQkMMIGRCN | domain PK | function: protein conformation; enzymatic activity, induced | note: Promotes PKM2 Tetramer-to-Dimer Transition and Protein Kinase Activity | PMID 28614718
- T328 phosphorylation: GKPVICAtQMLESMI | domain PK | function: protein stabilization; intracellular localization | process: cell growth, induced; apoptosis, inhibited; transcription, induced | note: nuclear accumulation; HIF-1a target genes and beta-catenin target genes | PMID 29262861; 30297868
- S362 O-GlcNAc: GADCIMLsGETAKGD | function: enzymatic activity, inhibited | process: cell growth, induced | protein binding: PKM (disrupted) | note: O-GlcNAcylation of PKM inhibits its catalytic activity and tetramerization | PMID 31501520
- T365 O-GlcNAc: CIMLSGEtAKGDYPL | function: enzymatic activity, inhibited | process: cell growth, induced | protein binding: PKM (disrupted) | note: O-GlcNAcylation of PKM inhibits its catalytic activity and tetramerization | PMID 31501520
- T365 phosphorylation: CIMLSGEtAKGDYPL | domain PK | function: enzymatic activity, induced | process: apoptosis, induced | PMID 26258887
- Y390 phosphorylation: REAEAAIyHLQLFEE | domain PK | function: enzymatic activity, inhibited | process: carcinogenesis, induced; cell growth, induced | PMID 23814019
- T405 O-GlcNAc: LRRLAPItSDPTEAT | function: molecular association, regulation; intracellular localization; protein conformation; phosphorylation | process: cell growth, induced | protein binding: ERK2 (induced); ERK1 (induced) | note: promotes Warburg effect and cell proliferation, tumor growth, disassociation of the PKM2 tetramer ; nuclear translocation | PMID 29229835
- S406 O-GlcNAc: RRLAPITsDPTEATA | function: molecular association, regulation; intracellular localization; protein conformation; phosphorylation | process: cell growth, induced | protein binding: ERK2 (induced); ERK1 (induced) | note: promotes Warburg effect and cell proliferation, tumor growth, disassociation of the PKM2 tetramer ; nuclear translocation | PMID 29229835
- K433 acetylation: GAIIVLTkSGRSAHQ | domain PK_C | function: molecular association, regulation; intracellular localization; enzymatic activity, inhibited; enzymatic activity, altered; enzymatic activity, induced; phosphorylation | process: carcinogenesis, induced; apoptosis, induced; cell motility, induced; cell growth, induced; transcription, induced; signaling pathway regulation; transcription, altered | protein binding: PKM iso2 (disrupted); PKM (disrupted); DDB2 (induced); Exportin-4 (disrupted); CTNNB1 (induced) | other binding: Other (induced); Other (disrupted) | note: K433 acetylation inhibits PKM pyruvate kinase activity and promoting aerobic glycolysis;  enzymatic activity decreases as the pH is increased from 7.0 to 8.0 ; PCB2 activates SIRT3 deacetylates K433 PKM2 inducing an antiapoptotic effect reducing lung I/R injury.;  required for tumor growth ; interaction  with fructose  1, 6-bisphosphate, causing  a  disruption in PKM oligomerization, dimeric PKM translocate into the nucleus | PMID 24120661; 26410533; 26787900; 32460017; 32989054; 34016961; 35821123; 36899022
- R445 methylation: AHQVARYrPRAPIIA | function: molecular association, regulation; enzymatic activity, induced | protein binding: PKM iso2 (effect not reported) | PMID 30131339
- R447 methylation: QVARYRPrAPIIAVT | function: molecular association, regulation; enzymatic activity, induced | protein binding: PKM iso2 (effect not reported) | PMID 30131339
- T454 phosphorylation: RAPIIAVtRNPQTAR | domain PK_C | function: protein stabilization; enzymatic activity, induced | process: carcinogenesis, induced; cell growth, induced; transcription, induced | note: reduces mitochondrial respiration | PMID 24142698
- K498 succinylation: NFAMNVGkARGFFKK | domain PK_C | function: enzymatic activity, induced | process: carcinogenesis, inhibited; cell growth, inhibited | PMID 28036303
